MNXR202226: neopinone isomerase

Reaction: neomorphinone = morphinone
Mass and charge balanced.
Compounds:
- neomorphinone (MNXM1378657; chebi:194188), C17H18NO3, charge 1, SMILES C[NH+]1CC[C@@]23C4=CCC(=O)[C@@H]2OC2=C3C(=CC=C2O)C[C@H]41
- morphinone (MNXM732894; chebi:57728), C17H18NO3, charge 1, SMILES C[NH+]1CC[C@]23C4=C5O[C@H]2C(=O)C=C[C@H]3[C@H]1CC4=CC=C5O
EC numbers: 5.3.3.24 (neopinone isomerase)

The same reaction in each source database:
- MetaCyc RXN-23589: neomorphinone <=> morphinone
- Rhea 75131: neomorphinone = morphinone
